Histidine Metabolism in an unnamed organism
Subsystem of Jerby2010_Liver_Metabolism (BioModels MODEL1009150002), a genome-scale metabolic model of an unnamed organism. It holds 8 reactions and 16 genes.

reaction | equation | compartment | EC | gene rule | PMID
histidase | L-Histidine => Ammonium + Urocanate | cytoplasm | - | 3034.1 | -
urocanase | H2O + Urocanate => 4-Imidazolone-5-propanoate | cytoplasm | 4.2.1.49 | 131669.1 | -
imidazolonepropionase | 4-Imidazolone-5-propanoate + H2O => N-Formimidoyl-L-glutamate + H+ | cytoplasm | 3.5.2, 3.5.2.7 | - | -
Glutamate formimidoyltransferase | N-Formimidoyl-L-glutamate + H+ + 5,6,7,8-Tetrahydrofolate => 5-Formiminotetrahydrofolate + L-Glutamate | cytoplasm | 2.1.2.5, 4.3.1.4 | (10841.1) or (10841.2) | -
histidine decarboxylase | H+ + L-Histidine => CO2 + Histamine | cytoplasm | 4.1.1.22, 4.1.1.28 | (1644.1) or (3067.1) | -
S-Adenosyl-L-methionine:histamine N-tele-methyltransferase | S-Adenosyl-L-methionine + Histamine => S-Adenosyl-L-homocysteine + H+ + N-Methylhistamine | cytoplasm | 2.1.1.8 | 3176.1 | -
N-Methylhistamine:oxygen oxidoreductase (deaminating) | H2O + N-Methylhistamine + O2 => 3-Methylimidazole acetaldehyde + Hydrogen peroxide + Ammonium | cytoplasm | - | (26.1) or (314.1) or (8639.1) or (314.2) | -
3-Methylimidazole acetaldehyde:NAD+ oxidoreductase | 3-Methylimidazole acetaldehyde + H2O + NAD+ => 3-Methylimidazoleacetic acid + 2 H+ + NADH | cytoplasm | - | (221.1) or (4129.1) or (220.1) or (218.1) or (222.1) | -

Genes: 3176.1, 10841.1, 10841.2, 26.1, 314.1, 8639.1, 314.2, 3034.1, 1644.1, 3067.1, 131669.1, 221.1, 4129.1, 220.1, 218.1, 222.1